Category: Cataract microcornea syndrome
Organism: Homo sapiens
Source: DisGeNet, disease

Members (8):
1. CRYAA, CRYBA4, CRYBB1, CRYBB2, CRYGC, CRYGD, GJA8, MAF